Receptor: Thbd
Organism: Mus musculus
Protein name: Thrombomodulin

Ligands in cell-cell communication lists:
1. F2 (Prothrombin): listed by Baccin 2020, Cain 2020, CellTalkDB, LIANA mouse consensus, NicheNet v1, OmniPath ligrecextra, Skelly 2018, Yuzwa 2016; predicted; stimulation; ecm ligand; curators' verdict: not expressed; PMID 7615164, 17145710, 10761923, 14691232, 19656282, 8663147, 12149217, 2544585, 7947765
2. Pf4 (Platelet factor 4): listed by Baccin 2020, Cain 2020, CellTalkDB, LIANA mouse consensus, NicheNet v1, OmniPath ligrecextra, Skelly 2018, Yuzwa 2016; stimulation; Chemokine; secreted ligand; curators' verdict: not expressed; PMID 9395524
3. Proc (Vitamin K-dependent protein C): listed by Baccin 2020, Cain 2020, LIANA mouse consensus, NicheNet v1, Skelly 2018; predicted; secreted ligand; curators' verdict: not expressed; PMID 11106601, 12588872
4. Hmgb1 (High mobility group protein B1): listed by Cain 2020, CellTalkDB, OmniPath ligrecextra, Skelly 2018; PMID 15841214